The Zip8 Regulator 1 (Zip8R1) Family (TC 8.A.206)
=================================================

Transporter Classification Database family. Class 8: Accessory Factors Involved in Transport; subclass 8.A: Auxiliary transport proteins. 4 transport systems.

8.A.206.1.1  Uncharacteerized protein, human CXorf38, shown to influence the activity of the Zip8 heavy metal transporter (TC# 2.A.5.4.15). It has 319 aas and 1 N-terminal TMS. See the Zip8 Regulator 1 (Zip8R1) family description for details of this regulation (Tan et al. 2022).
Example: CXorf38 of Homo sapiens
Protein: CXorf38 (Q8TB03) - Uncharacterized protein CXorf38 - Homo sapiens (Human)

8.A.206.1.2  Uncharacterized protein of 354 aas and possibly two TMSs, one at about residue 65 and one at the C-terminus of the protein.
Example: UP of Dreissena polymorpha
Protein: KAH3811203.1 - hypothetical protein DPMN_139609 - Dreissena polymorpha

8.A.206.1.3  Uncharacterized protein of 378 aas and possibly 1 TMS at about residue 65.
Example: UP of Mya arenaria
Protein: WAQ94564.1 - hypothetical protein MAR_007035 - Mya arenaria

8.A.206.1.4  Polyamine-modulated factor 1-binding protein 1-like protein of 517 aas.
Example: PM factor of Mercenaria mercenaria
Protein: XP_045182095.1 - polyamine-modulated factor 1-binding protein 1-like - Mercenaria mercenaria - 1 TMS